FOXO1-CEBPA  (FOXO1-CEBPA)
Signalling relations curated in SPIKE. Organism: Homo sapiens.

Complex with members: FOXO1, CEBPA
Downstream: FOXO1-CEBPA  activates (+) ADIPOQ by transcription regulation [van der Vos 2008, PMID 18391971] [Qiao 2006, PMID 17090532]
Downstream: FOXO1-CEBPA  activates (+) PCK1 by transcription regulation [van der Vos 2008, PMID 18391971]